Inositol phosphorylceramide, ceramide-3 (24C), yeast-specific (cpd15247) in ModelSEED biochemistry

formula C48H95NO13P, charge -1, mass 924.0

BiGG ipc324_SC

Formed in:
- 0.01 1-Phosphatidyl-myo-inositol + Ceramide-3 Phytosphingosine:n-C24:0OH) <=> 0.01 1,2-Diacylglycerol, yeast-specific + 0.01 Inositol phosphorylceramide, ceramide-3 (24C), yeast-specific (rxn09595)
Consumed in:
- GDP-mannose + 0.01 Inositol phosphorylceramide, ceramide-3 (24C), yeast-specific <=> GDP + H+ + 0.01 mannose-inositol phosphorylceramide, ceramide-3 (24C), yeast-specific (rxn09583)
- H2O + 0.01 Inositol phosphorylceramide, ceramide-3 (24C), yeast-specific <=> H+ + Inositol 1-phosphate + Ceramide-3 Phytosphingosine:n-C24:0OH) (rxn13330)